Pathway: pyridoxal 5'-phosphate salvage
Organism: Shewanella loihica (strain ATCC BAA-1088 / PV-4)

Class: Cofactor metabolism

Sub-pathway: pyridoxal 5'-phosphate from pyridoxamine 5'-phosphate
Step 1 of 1: Pyridoxine/pyridoxamine 5'-phosphate oxidase, gene pdxH (Shew_1622), UniProt A3QDE1, EC 1.4.3.5
  pyridoxamine 5'-phosphate + O2 + H2O = pyridoxal 5'-phosphate + H2O2 + NH4(+) [RHEA:15817]
  pyridoxine 5'-phosphate + O2 = pyridoxal 5'-phosphate + H2O2 [RHEA:15149]
  Cofactors: FMN
  Function: Catalyzes the oxidation of either pyridoxine 5'-phosphate (PNP) or pyridoxamine 5'-phosphate (PMP) into pyridoxal 5'-phosphate (PLP).
  Evidence for the pathway: by sequence model

Sub-pathway: pyridoxal 5'-phosphate from pyridoxine 5'-phosphate
Step 1 of 1: Pyridoxine/pyridoxamine 5'-phosphate oxidase, gene pdxH (Shew_1622), UniProt A3QDE1, EC 1.4.3.5
  pyridoxamine 5'-phosphate + O2 + H2O = pyridoxal 5'-phosphate + H2O2 + NH4(+) [RHEA:15817]
  pyridoxine 5'-phosphate + O2 = pyridoxal 5'-phosphate + H2O2 [RHEA:15149]
  Cofactors: FMN
  Evidence for the pathway: by sequence model
